One subsystem of iCN900, a genome-scale metabolic model of Clostridioides difficile 630: 7 reactions and 6 genes.

1. 3',5'-bisphosphate nucleotidase, EC 3.1.3.7, 3.1.3.97
   H2O + Adenosine 3',5'-bisphosphate -> AMP + Phosphate  (cytosol)

2. SULRR
   H+ + NADH + Sulfite -> H2O + Hydrogen sulfide + NAD+  (cytosol)
   Genes: CD630_24310 or (asrA [CD630_22330] and asrB [CD630_22320] and asrC [CD630_22310])

3. SULR_syn_1
   Oxidized ferredoxin + H2O + Hydrogen sulfide -> Reduced ferredoxin + H+ + Sulfite  (cytosol)
   Genes: CD630_24310

4. 3-Mercaptopyruvate:Cyanide Sulfurtransferase
   Mercaptopyruvate + Sulfite <-> Pyruvate + Thiosulfate  (cytosol)
   Genes: CD630_01210 or sseA [CD630_15350]

5. Cyanide sulfurtransferase, EC 2.8.1.1
   Hydrogen cyanide + Thiosulfate -> H+ + Sulfite + Thiocyanate  (cytosol)
   Genes: CD630_01210 or sseA [CD630_15350]

6. SFRR
   H+ + Sulfite -> H2O + Hydrogen sulfide  (cytosol)

7. SULRR2
   H+ + NADPH + Sulfite -> H2O + Hydrogen sulfide + NADP+  (cytosol)
   Genes: CD630_24310 or (asrA [CD630_22330] and asrB [CD630_22320] and asrC [CD630_22310])

Subsystem: Sulfite metabolism